SynGO synapse annotation of Pias1
GO-CAM causal activity model. Organism: Mus musculus.
Rationale: Figure 1, 3: cultured hippocampal and cortical neurons were stained for PIAS1, synaptophysin (SYP) and PSD95 (DLG4) and imaged using both confocal and SIM super-resolution microscopy. PIAS1 was omnipresent at e.g. nucleus and cytoplasm, but also showed partial co-localization with pre- and post-synaptic marker proteins.. Experimental description: M&M: "For the preparation of primary hippocampal and cortical neurons we employed the protocol previously described by Colnaghi et al.26 Dissected hippocampi and cortexes from two-day-old CD1 mice were incubated ..." antibody: PIAS1 24.6 μg/mL (D33A7 XP; Cell Signaling, Danvers, MA, USA)
Gene products: Pias1

Annotated activities:
1. activity of Pias1 [cell-based assay, immunodetection assay, super-resolution microscopy: PMID 34459572]
   occurs in: postsynaptic cytosol (part of glutamatergic synapse (part of hippocampal formation)) [PMID 34459572]

2. activity of Pias1 [cell-based assay, immunodetection assay, super-resolution microscopy: PMID 34459572]
   occurs in: postsynaptic cytosol (part of glutamatergic synapse (part of cerebral cortex)) [PMID 34459572]